UPK3A (Homo sapiens): relations recorded in Comparative Toxicogenomics Database
Gene-to-gene relations here were derived automatically, often by joining two papers through a shared chemical. They need not mean that one gene acts on the other.

UPK3A is affected by 17beta-estradiol [PMID 20106945]; 4,4'-sulfonyldiphenol [PMID 31601247]; CGP 52608 [PMID 28238834]; N(alpha)-methyl-L-tryptophan [PMID 31054353]; aflatoxin B1 [PMID 20106945]; benzo[a]pyrene [PMID 20106945, 21632981, 27901495]; bisphenol A [PMID 30903817]; capecitabine [PMID 36183961]; copper(II) sulfate [PMID 19549813]; cyclosporin A [PMID 20106945, 21632981, 25562108]; quercetin [PMID 21632981]; tamoxifen [PMID 15590111]; urethane [PMID 28818685].
UPK3A is in a complex with RORA.